MNXR147108: GTP:alpha-D-glucose-1-phosphate guanylyltransferase

Reaction: GTP (MNXM1103553) + alpha-D-glucose 1-phosphate (MNXM1364214) + H(+) (MNXM1) = diphosphate (MNXM11) + GDP-alpha-D-glucose (MNXM731345)
Mass and charge balanced.
Compounds:
- GTP (MNXM1103553; chebi:37565), C10H12N5O14P3, charge -4, SMILES NC1=NC2=C(N=CN2[C@@H]2O[C@H](COP(=O)([O-])OP(=O)([O-])OP(=O)([O-])[O-])[C@@H](O)[C@H]2O)C(=O)N1
- alpha-D-glucose 1-phosphate (MNXM1364214; chebi:58601), C6H11O9P, charge -2, SMILES O=P([O-])([O-])O[C@H]1O[C@H](CO)[C@@H](O)[C@H](O)[C@H]1O
- H(+) (MNXM1; mnx:PROTON), H, charge 1, SMILES [H+]
- diphosphate (MNXM11; chebi:33019), HO7P2, charge -3, SMILES [H]OP(=O)([O-])OP(=O)([O-])[O-]
- GDP-alpha-D-glucose (MNXM731345; chebi:62230), C16H23N5O16P2, charge -2, SMILES NC1=NC2=C(N=CN2[C@@H]2O[C@H](COP(=O)([O-])OP(=O)([O-])O[C@H]3O[C@H](CO)[C@@H](O)[C@H](O)[C@H]3O)[C@@H](O)[C@H]2O)C(=O)N1
EC numbers: 2.7.7.34 (glucose-1-phosphate guanylyltransferase)

The same reaction in each source database:
- KEGG R00954 (GTP:alpha-D-glucose-1-phosphate guanylyltransferase): GTP + D-Glucose 1-phosphate <=> Diphosphate + GDP-glucose
- MetaCyc 2.7.7.34-RXN: H+ + alpha-D-glucopyranose 1-phosphate + GTP => GDP-alpha-D-glucose + diphosphate
- Rhea 10708: alpha-D-glucose 1-phosphate + GTP + H(+) = GDP-D-glucose + diphosphate
- ModelSEED rxn00700 (GTP:alpha-D-glucose-1-phosphate guanylyltransferase; GDP glucose pyrophosphorylase; Glucose-1-phosphate guanylyltransferase; R00954; glucose-1-phosphate guanylyltransferase; guanosine diphosphoglucose pyrophosphorylase): GTP + Glucose-1-phosphate = PPi + GDP-glucose
- ModelSEED rxn32349 (Glucose-1-phosphate guanylyltransferase; GDP glucose pyrophosphorylase; GTP:alpha-D-glucose-1-phosphate guanylyltransferase; glucose-1-phosphate guanylyltransferase; guanosine diphosphoglucose pyrophosphorylase; rxn72_g): GTP + Glucose-1-phosphate = PPi + GDP-glucose
- ModelSEED rxn32351 (Glucose-1-phosphate guanylyltransferase; GDP glucose pyrophosphorylase; GTP:alpha-D-glucose-1-phosphate guanylyltransferase; glucose-1-phosphate guanylyltransferase; guanosine diphosphoglucose pyrophosphorylase; rxn72_v): GTP + Glucose-1-phosphate = PPi + GDP-glucose
- ModelSEED rxn32352 (Glucose-1-phosphate guanylyltransferase; GDP glucose pyrophosphorylase; GTP:alpha-D-glucose-1-phosphate guanylyltransferase; glucose-1-phosphate guanylyltransferase; guanosine diphosphoglucose pyrophosphorylase; rxn72_x): GTP + Glucose-1-phosphate = PPi + GDP-glucose
- ModelSEED rxn32355 (Glucose-1-phosphate guanylyltransferase; GDP glucose pyrophosphorylase; GTP:alpha-D-glucose-1-phosphate guanylyltransferase; glucose-1-phosphate guanylyltransferase; guanosine diphosphoglucose pyrophosphorylase; rxn72_r): GTP + Glucose-1-phosphate = PPi + GDP-glucose
